Atorvastatin Action Pathway
Source: PathBank, through Pathway Commons. Organism: Homo sapiens.
Pathway Commons derived these pairs by rule from the database's reactions. Any PMIDs belong to those reactions, and may not test the pair.

Binary relations derived from the pathway's reactions:
- ACAT1 catalyses a step that precedes the step catalysed by ACAT2 [PMID 5725512, 15733928, 17371050]; HMGCS2 [PMID 676035, 3709573, 5725512, 7893153, 11479731, 17371050].
- ACAT2 catalyses a step that precedes the step catalysed by ACAT1 [PMID 5725512, 15733928, 17371050]; HMGCS2 [PMID 1358203, 7893153, 15733928].
- CYP51A1 catalyses a step that precedes the step catalysed by TM7SF2 [PMID 2007571, 3771545, 8619637, 11969204, 12618959, 16784888 and 1 more].
- DHCR24 catalyses a step that precedes the step catalysed by CYP51A1, MSMO1; EBP [PMID 10391218, 10391219, 11519011, 14404284, 17984220, 19520779 and 2 more]; SC5D [PMID 3037232, 10344195, 10786622, 11519011, 12189593, 17984220 and 2 more].
- EBP catalyses a step that precedes the step catalysed by DHCR24 [PMID 3037232, 9894009, 10391219, 11519011, 12133002, 17984220 and 2 more]; SC5D [PMID 2422166, 3997841, 9291139, 9894009, 10344195, 10391218 and 8 more].
- FDFT1 catalyses a step that precedes the step catalysed by SQLE [PMID 7864626, 10666321, 10896663].
- FDPS catalyses a step that precedes the step catalysed by GGPS1 [PMID 7295734, 9741684, 10026212, 16684881, 16698791, 33246356].
- GGPS1 catalyses a step that precedes the step catalysed by FDPS [PMID 7295734, 9741684, 10026212, 16684881, 16698791, 33246356].
- HMGCS2 catalyses a step that precedes the step catalysed by ACAT1 [PMID 676035, 3709573, 5725512, 7893153, 11479731, 17371050]; ACAT2 [PMID 1358203, 7893153, 15733928].
- LSS catalyses a step that precedes the step catalysed by CYP51A1 [PMID 2007571, 3771545, 5918048, 8593458, 8619637, 11969204 and 2 more]; DHCR24 [PMID 1577721, 3356951, 3746668, 5918048, 8593458, 14404284 and 3 more].
- MSMO1 catalyses a step that precedes the step catalysed by NSDHL [PMID 240818, 4401584, 7228857, 8663358, 10710235, 12829805 and 1 more].
- MVD catalyses a step that precedes the step catalysed by FDPS [PMID 7295734, 8188698, 8626466, 9741684, 10026212, 16684881 and 2 more]; GGPS1 [PMID 6833883, 8626466, 9741684, 10026212, 16684881, 16698791 and 6 more].
- NSDHL catalyses a step that precedes the step catalysed by HSD17B7 [PMID 4401584, 10710235, 11969204, 12829805, 14506130].
- SC5D catalyses a step that precedes the step catalysed by DHCR24, EBP.
- SQLE catalyses a step that precedes the step catalysed by LSS [PMID 5918048, 8593458, 10666321, 14766201].
- TM7SF2 catalyses a step that precedes the step catalysed by DHCR24; MSMO1 [PMID 16784888].
- 4a-Carboxy-4b-methyl-5a-cholesta-8,24-dien-3b-ol is consumed under control of NSDHL.
- Coenzyme A is consumed under control of ACAT1, ACAT2.
- Each of acetoacetyl-CoA, acetyl-CoA is consumed under control of ACAT1, ACAT2, HMGCS2.
- water is consumed under control of HMGCS2.
- squalene is consumed under control of SQLE [PMID 10666321].
- (S)-2,3-epoxysqualene is consumed under control of LSS [PMID 5918048, 8593458, 14766201, 17925399, 17925400, 18830876 and 1 more].
- (3S)-3-hydroxy-3-methylglutaryl-CoA is consumed under control of HMGCR [PMID 2991281, 6833883, 17015489, 18216769].
- hexadecanoic acid is consumed under control of LIPA, SOAT1.
- (R)-5-diphosphomevalonic acid is consumed under control of MVD [PMID 6833883, 8188698, 8626466, 17015489, 18216769].
- prenyl diphosphate is consumed under control of FDPS, GGPS1 [PMID 9741684, 10026212, 16684881, 33246356]; IDI1.
- cholesterol is consumed under control of DHCR24, LIPA; SOAT1 [PMID 8049197, 8407899, 9020103, 9756920, 9857049, 10438503 and 4 more].
- 5alpha-cholesta-7,24-dien-3beta-ol is consumed under control of DHCR24 [PMID 3037232, 11519011, 17984220, 19520779, 19520780].
- lanosterol is consumed under control of CYP51A1 [PMID 2007571, 3771545, 8619637, 11969204, 18694951, 20149798]; DHCR24 [PMID 1577721, 3356951, 3746668, 14404284, 23050906, 24095826].
- isopentenyl diphosphate is consumed under control of FDPS, GGPS1, IDI1.
- 5alpha-cholest-7-en-3beta-ol is consumed under control of DHCR24; EBP [PMID 11111101]; SC5D [PMID 10344195, 10786622, 12189593, 12812989, 14404284, 26114596].
- geranyl diphosphate is consumed under control of FDPS, GGPS1 [PMID 9741684, 10026212, 16684881].
- 2-trans,6-trans-farnesyl diphosphate is consumed under control of FDFT1.
- (R)-5-phosphomevalonic acid is consumed under control of PMVK.
- desmosterol is consumed under control of DHCR24 [PMID 6833883, 11519011, 17015489, 17984220, 18216769, 19520779 and 2 more].
- cholesta-5,7-dien-3beta-ol is consumed under control of DHCR24, EBP, SC5D.
- 4,4-dimethyl-5alpha-cholesta-8,14,24-trien-3beta-ol is consumed under control of TM7SF2 [PMID 12618959, 16784888].
- zymosterol is consumed under control of DHCR24 [PMID 11519011, 14404284, 17984220, 19520779, 19520780, 26114596]; EBP [PMID 2422166, 9894009, 10391218, 10391219, 12133002].
- 14-demethyllanosterol is consumed under control of DHCR24, MSMO1.
- mevalonic acid is consumed under control of MVK [PMID 9392419].
- Each of 7-dehydrodesmosterol, 24,25-dihydrolanosterol is consumed under control of DHCR24.
- 3-Keto-4-methylzymosterol is consumed under control of HSD17B7.
- 4a-Carboxy-4b-methyl-5a-cholesta-8,24-dien-3b-ol is used to produce 3-Keto-4-methylzymosterol.
- Coenzyme A is used to produce acetyl-CoA.
- acetoacetyl-CoA is used to produce (3S)-3-hydroxy-3-methylglutaryl-CoA, Coenzyme A, acetyl-CoA.
- acetyl-CoA is used to produce (3S)-3-hydroxy-3-methylglutaryl-CoA, Coenzyme A, acetoacetyl-CoA.
- water is used to produce (3S)-3-hydroxy-3-methylglutaryl-CoA, Coenzyme A.
- squalene is used to produce (S)-2,3-epoxysqualene [PMID 1964954, 10666321].
- (S)-2,3-epoxysqualene is used to produce lanosterol [PMID 5918048, 8593458, 14766201, 17925399, 17925400, 18830876 and 1 more].
- (3S)-3-hydroxy-3-methylglutaryl-CoA is used to produce Coenzyme A, mevalonic acid.
- hexadecanoic acid is used to produce cholesteryl ester, water.
- (R)-5-diphosphomevalonic acid is used to produce isopentenyl diphosphate.
- prenyl diphosphate is used to produce isopentenyl diphosphate; geranyl diphosphate [PMID 9741684, 10026212, 16684881, 33246356].
- cholesterol is used to produce water; cholesteryl ester [PMID 4335615, 4340992, 8049197, 8407899, 9756920, 9829992 and 7 more]; desmosterol [PMID 11111101].
- 5alpha-cholesta-7,24-dien-3beta-ol is used to produce 5alpha-cholest-7-en-3beta-ol [PMID 7946524, 17984220, 19520779, 19520780]; 7-dehydrodesmosterol [PMID 3997841, 10344195, 12189593, 12812989].
- lanosterol is used to produce 4,4-dimethyl-5alpha-cholesta-8,14,24-trien-3beta-ol [PMID 2007571, 3771545, 7946524, 8619637, 10405341, 11111101 and 2 more]; 24,25-dihydrolanosterol [PMID 14404284, 23050906, 24095826]; formic acid.
- isopentenyl diphosphate is used to produce 2-trans,6-trans-farnesyl diphosphate, geranyl diphosphate, prenyl diphosphate.
- 5alpha-cholest-7-en-3beta-ol is used to produce 5alpha-cholesta-7,24-dien-3beta-ol [PMID 7946524]; 5alpha-cholest-8-en-3beta-ol [PMID 4475632, 5810070, 11111101, 12133002]; cholesta-5,7-dien-3beta-ol [PMID 10344195, 12189593, 12812989, 14404284, 26114596].
- geranyl diphosphate is used to produce 2-trans,6-trans-farnesyl diphosphate.
- 2-trans,6-trans-farnesyl diphosphate is used to produce squalene.
- (R)-5-phosphomevalonic acid is used to produce (R)-5-diphosphomevalonic acid.
- desmosterol is used to produce cholesterol [PMID 6833883, 11111101, 11519011, 17015489, 17984220, 18216769 and 2 more].
- cholesta-5,7-dien-3beta-ol is used to produce 5alpha-cholest-7-en-3beta-ol, 7-dehydrodesmosterol, 8-Dehydrocholesterol, calciol; cholesterol [PMID 9465114, 14404284, 15670717, 26114596].
- 4,4-dimethyl-5alpha-cholesta-8,14,24-trien-3beta-ol is used to produce 14-demethyllanosterol [PMID 7946524, 9878250, 11969204, 12618959, 16784888].
- zymosterol is used to produce 5alpha-cholesta-7,24-dien-3beta-ol [PMID 2422166, 10391218, 10391219]; 5alpha-cholest-8-en-3beta-ol [PMID 9291139, 9638657, 11519011, 12162789, 14404284, 17984220 and 3 more].
- 14-demethyllanosterol is used to produce 4a-Carboxy-4b-methyl-5a-cholesta-8,24-dien-3b-ol [PMID 6299366, 7430141, 14653780]; 4,4-Dimethyl-5a-cholesta-8-en-3b-ol.
- 4alpha-methylzymosterol is used to produce zymosterol [PMID 11108725].
- mevalonic acid is used to produce (R)-5-phosphomevalonic acid.
- 7-dehydrodesmosterol is used to produce desmosterol [PMID 9465114, 10329655, 11111101]; cholesta-5,7-dien-3beta-ol.
- 24,25-dihydrolanosterol is used to produce lanosterol.
- 3-Keto-4-methylzymosterol is used to produce 4alpha-methylzymosterol.
- Each of ACAT1, ACAT2 controls production of Coenzyme A, acetoacetyl-CoA, acetyl-CoA.
- CYP51A1 controls production of 4,4-dimethyl-5alpha-cholesta-8,14,24-trien-3beta-ol [PMID 2007571, 3771545, 8619637, 11969204, 20149798]; formic acid.
- DHCR24 controls production of 4,4-Dimethyl-5a-cholesta-8-en-3b-ol, 5alpha-cholesta-7,24-dien-3beta-ol, 7-dehydrodesmosterol, cholesta-5,7-dien-3beta-ol, desmosterol, lanosterol; cholesterol [PMID 6833883, 11519011, 17015489, 17984220, 18216769, 19520779 and 2 more]; 5alpha-cholest-8-en-3beta-ol [PMID 11519011, 14404284, 17984220, 19520779, 19520780, 26114596]; 5alpha-cholest-7-en-3beta-ol [PMID 3037232, 11519011, 17984220, 19520779, 19520780]; 24,25-dihydrolanosterol [PMID 1577721, 3356951, 3746668, 14404284, 23050906, 24095826].
- EBP controls production of cholesterol; 5alpha-cholesta-7,24-dien-3beta-ol [PMID 2422166, 9894009, 10391218, 10391219, 12133002]; 5alpha-cholest-8-en-3beta-ol [PMID 11111101].
- FDFT1 controls production of squalene [PMID 1318747, 7864626, 10896663].
- Each of FDPS, GGPS1 controls production of geranyl diphosphate [PMID 9741684, 10026212, 16684881, 33246356]; 2-trans,6-trans-farnesyl diphosphate.
- HMGCR controls production of Coenzyme A, mevalonic acid.
- HMGCS2 controls production of Coenzyme A; (3S)-3-hydroxy-3-methylglutaryl-CoA [PMID 1358203, 7893153, 11479731].
- HSD17B7 controls production of 4alpha-methylzymosterol [PMID 12829805].
- IDI1 controls production of prenyl diphosphate [PMID 8806705]; isopentenyl diphosphate.
- LIPA controls production of cholesteryl ester, water.
- LSS controls production of lanosterol [PMID 5918048, 8593458, 14766201, 17925399, 17925400, 18830876 and 1 more].
- MSMO1 controls production of 4a-Carboxy-4b-methyl-5a-cholesta-8,24-dien-3b-ol.
- MVD controls production of isopentenyl diphosphate.
- MVK controls production of (R)-5-phosphomevalonic acid.
- NSDHL controls production of 3-Keto-4-methylzymosterol.
- PMVK controls production of (R)-5-diphosphomevalonic acid [PMID 6833883, 11111079, 14729858, 16519518, 17015489, 18216769].
- SC5D controls production of 5alpha-cholest-7-en-3beta-ol; cholesta-5,7-dien-3beta-ol [PMID 10344195, 10786622, 12189593, 12812989, 14404284, 26114596].
- SOAT1 controls production of water; cholesteryl ester [PMID 8049197, 8407899, 9756920, 10438503, 11584272, 15850387 and 2 more].
- SQLE controls production of (S)-2,3-epoxysqualene [PMID 10666321].
- TM7SF2 controls production of 14-demethyllanosterol [PMID 12618959, 16784888].
- Coenzyme A reacts with acetoacetyl-CoA.
- acetoacetyl-CoA reacts with acetyl-CoA, water.
- acetyl-CoA reacts with water.
- hexadecanoic acid reacts with cholesterol.
- prenyl diphosphate reacts with isopentenyl diphosphate.
- isopentenyl diphosphate reacts with geranyl diphosphate.

Genes (23): ACAT1, ACAT2, CYP51A1, DHCR24, EBP, FDFT1, FDPS, GGPS1, HMGCR, HMGCS2, HSD17B7, IDI1, LIPA, LSS, MSMO1, MVD, MVK, NSDHL, PMVK, SC5D, SOAT1, SQLE, TM7SF2
Small molecules (35): (3S)-3-hydroxy-3-methylglutaryl-CoA; (R)-5-diphosphomevalonic acid; (R)-5-phosphomevalonic acid; (S)-2,3-epoxysqualene; 14-demethyllanosterol; 2-trans,6-trans-farnesyl diphosphate; 24,25-dihydrolanosterol; 3-Keto-4-methylzymosterol; 4,4-Dimethyl-5a-cholesta-8-en-3b-ol; 4,4-dimethyl-5alpha-cholesta-8,14,24-trien-3beta-ol; 4a-Carboxy-4b-methyl-5a-cholesta-8,24-dien-3b-ol; 4alpha-methylzymosterol; 5alpha-cholest-7-en-3beta-ol; 5alpha-cholest-8-en-3beta-ol; 5alpha-cholesta-7,24-dien-3beta-ol; 7-dehydrodesmosterol; 8-Dehydrocholesterol; Coenzyme A; acetoacetyl-CoA; acetyl-CoA; calciol; cholesta-5,7-dien-3beta-ol; cholesterol; cholesteryl ester; desmosterol; formic acid; geranyl diphosphate; hexadecanoic acid; isopentenyl diphosphate; lanosterol; mevalonic acid; prenyl diphosphate; squalene; water; zymosterol